N-acyl-sn-glycero-3-phosphoethanolamine (cpd41370) in ModelSEED biochemistry

formula C6H12NO7PR, charge -1; SMILES *C(=O)NCCOP(=O)([O-])OC[C@H](O)CO

Synonyms: GP-NAE; a 1-glycerophosphoryl-N-(acyl)ethanolamine; an sn-glycero-3-phospho-N-(acyl)ethanolamine; an L-1-glycerophosphoryl-N-(acyl)ethanolamine; glycero-3-phospho-N-acylethanolamine

MetaCyc Glycero-3-Phospho-N-Acylethanolamine; ChEBI 85225

Formed in:
- H2O + N,1-diacyl-sn-glycero-3-phosphoethanolamine <=> Carboxylic acid + N-acyl-sn-glycero-3-phosphoethanolamine (rxn52080)
- H2O + an N-acyl-1-lysophosphatidylethanolamine <=> Fatty-Acids + N-acyl-sn-glycero-3-phosphoethanolamine (rxn58411)
- H2O + an N-acyl-2-lysophosphatidylethanolamine <=> Fatty-Acids + N-acyl-sn-glycero-3-phosphoethanolamine (rxn60149)
Consumed in:
- H2O + N-acyl-sn-glycero-3-phosphoethanolamine <=> H+ + Glycerol-3-phosphate + N-(Long-chain-acyl)ethanolamine (rxn53435)
- H2O + N-acyl-sn-glycero-3-phosphoethanolamine <=> H+ + Glycerol-3-phosphate + N-Acylethanolamines (rxn59999)